Pathway figure: Scheme to summarize the current understanding of triterpenoid biosynthesis in metazoans
Paper: Triterpenoids in Echinoderms: Fundamental Differences in Diversity and Biosynthetic Pathways. Emily J. S. Claereboudt, et al. Mar Drugs. 2019 Jun;17(6):352. PMC6627624, F5
Possible Homo sapiens genes, matched automatically to the figure's text: MVK, IDI1, BAS
Possible Mus musculus genes, matched automatically to the figure's text: Mvk, Idi1, Bas

Caption: Scheme to summarize the current understanding of triterpenoid biosynthesis in metazoans. The metazoan mevalonate (MVA) pathway according to the published literature is common to all metazoans (gray box) []. The subsequent biosynthetic routes to sterols and triterpenes are group dependent. Enzyme abbreviations: AACT, acetoacetyl- CoA thiolase; HMGS, hydroxymethylglutaryl-CoA synthase; HMGR, hydroxymethylglutaryl-CoA reductase; MVK, mevalonate kinase; PMK, phosphomevalonate kinase; MDC, mevalonate-5-decarboxylase; IDI1, Isopentenyl diphosphate isomerase; FPPS, fanesyl diphosphate synthase; SQS, squalene synthase; FPPP, fanesyl diphosphate phosphatase; LAS, lanosterol synthase; CAS, cycloartenol synthase; BAS, β-amyrin synthase; HSC, holothuroid squalene cyclase. Other abbreviations: CBC, chair-boat-chair; CCC, chair-chair-chair [].
